SynGO synapse annotation of Sirt2
GO-CAM causal activity model. Organism: Rattus norvegicus.
Rationale: Fig.4: "Acetylation regulates AMPAR trafficking, turnover and accumulation in neuron" - " To test whether acetylation affects AMPAR trafficking, we performed AMPAR internalization and insertion assays in cultured hippocampal neurons. We found that SIRT2 inhibition by B2 (20 μM, 24hrs) resulted in a suppression of agonist-induced (AMPA, 100 μM) AMPAR internalization (Beattie et al., 2000) (Figure 4A, n ≥ 15 cells/group, p < 0.05) without affecting glycine (200 μM)-induced receptor insertion (Lu et al., 2001) (Figure 4B, n ≥ 15 cells/group, p > 0.05)." Fig.5: "SIRT2 knock-out mice show enhanced AMPAR acetylation and impaired synaptic plasticity" Fig.6: "Sirt2-/- mice show impairments in learning and memory". Experimental description: - "Primary rat (Sprague Dawley) cortical and hippocampal neuron cultures were prepared as described previously (Wang et al., 2015). " - "SIRT2 knock-out mice show enhanced ..."

Annotated activities:
1. activity of Sirt2 [cell fractionation, cell-based assay, confocal microscopy, field potential recording, knockout, patch-clamp recording, pharmacological assay, qualitative western immunoblotting: PMID 28793258]
   part of: regulation of postsynaptic neurotransmitter receptor internalization (occurs in glutamatergic synapse (part of hippocampal formation)) [PMID 28793258]

Gene products: Sirt2